ccndx (ZFIN:ZDB-GENE-080917-47)
GO-CAM causal activity model. Organism: Danio rerio.

Annotated activities:
- ccndx acts causally upstream of or within neuronal stem cell population maintenance [PMID 27323909]
- ccndx acts causally upstream of or within neuroblast proliferation [PMID 27323909]
- ccndx has protein binding; input cdk4 [PMID 27323909]